CTP biosynthesis via de novo pathway in Lactococcus lactis subsp. cremoris (strain SK11)

Class: Pyrimidine metabolism

Sub-pathway: UDP from UMP (UMPK route)
Step 1 of 1: Uridylate kinase, gene pyrH (LACR_2292), UniProt Q02WC4, EC 2.7.4.22
  UMP + ATP = UDP + ADP [RHEA:24400]
  Regulation: Allosterically activated by GTP. Inhibited by UTP.
  Location: Cytoplasm
  Function: Catalyzes the reversible phosphorylation of UMP to UDP.
  Evidence for the pathway: by sequence model
